A biochemical reaction

[Equation]
ATP + Deoxycytidine <=> ADP + dCMP

[Compounds]
  ATP (C00002, C10H16N5O13P3)
  ADP (C00008, C10H15N5O10P2)
  dCMP (C00239, C9H14N3O7P)
  Deoxycytidine (C00881, C9H13N3O4)

[Substrate-product pairs]
  ATP / ADP (RC00002)
  dCMP / Deoxycytidine (RC00017)

[Pathways]
  Pyrimidine metabolism (map00240)
  Metabolic pathways (map01100)
  Nucleotide metabolism (map01232)

Name of this reaction: ATP:deoxycitidine 5'-phosphotransferase
KEGG reaction R01666

[Enzymes]
  deoxynucleoside kinase (EC 2.7.1.145)
  cytidine kinase (EC 2.7.1.213)
  deoxycytidine kinase (EC 2.7.1.74)

[Orthologs]
  deoxycitidine/deoxyadenosine/deoxyguanosine kinase (DCK, K00893): human DCK
  deoxynucleoside kinase (dnk, K05961)
  deoxyadenosine/deoxycytidine kinase (dck, K15519)

[Cross-references]
  RHEA: 46043
